A biochemical reaction

[Equation]
L-Sorbose + NADP+ <=> 5-Dehydro-D-fructose + NADPH + H+

[Compounds]
* NADPH (C00005, C21H30N7O17P3)
* NADP+ (C00006, C21H29N7O17P3)
* H+ (C00080, H)
* L-Sorbose (C00247, C6H12O6)
* 5-Dehydro-D-fructose (C00273, C6H10O6)

[Substrate-product pairs]
* NADPH / NADP+ (RC00001)
* L-Sorbose / 5-Dehydro-D-fructose (RC00101)

The reaction described above: L-sorbose:NADP+ 5-oxidoreductase
KEGG reaction R01694

[Enzymes]
* sorbose 5-dehydrogenase (NADP+) (EC 1.1.1.123)

[Cross-references]
* RHEA: 15004

[References]
* Englard S and Avigad G. 5-Keto-D-fructose reductase from yeast-1. Methods Enzymol 41:132-8 (1975) PMID:236429
